Protein N6-methyl-L-lysine (cpd12736) in ModelSEED biochemistry

formula C8H16N3O2R2, charge 1, mass 187.0; SMILES *NC(=O)[C@H](CCCC[NH2+]C)NC(*)=O

Synonyms: CPD-8901; a [protein] N6-methyl-L-lysine

KEGG C05544; MetaCyc CPD-8901

Formed in:
- S-Adenosyl-L-methionine + Protein lysine <=> S-Adenosyl-homocysteine + H+ + Protein N6-methyl-L-lysine (rxn06515, EC 2.1.1.43, 2.1.1.59)
- O2 + 2-Oxoglutarate + Protein N6,N6-dimethyl-L-lysine <=> CO2 + Succinate + Formaldehyde + Protein N6-methyl-L-lysine (rxn16352, EC 1.14.11.27)
Consumed in:
- S-Adenosyl-L-methionine + Protein N6-methyl-L-lysine <=> S-Adenosyl-homocysteine + H+ + Protein N6,N6-dimethyl-L-lysine (rxn06804, EC 2.1.1.43, 2.1.1.59)
- O2 + 2-Oxoglutarate + Protein N6-methyl-L-lysine <=> CO2 + Succinate + Formaldehyde + Protein lysine (rxn16353, EC 1.14.11.27)
- O2 + 2-Oxoglutarate + Protein N6-methyl-L-lysine <=> CO2 + Succinate + Formaldehyde + Protein-L-lysine (rxn25057)